Schematic model describing the molecular responses to SIL1 loss in skeletal muscles leading to myopathy
SIL1, the endoplasmic-reticulum-localized BiP co-chaperone, plays a crucial role in maintaining skeletal muscle proteostasis and physiology. Viraj P. Ichhaporia, et al. Dis Model Mech. 2018 May 1;11(5):dmm033043. PMC5992605, F7

Schematic model describing the molecular responses to SIL1 loss in skeletal muscles leading to myopathy. (1) A functional depletion of SIL1 compromises the chaperoning ability of BiP, leading to an increase in chaperones in an attempt to maintain normal protein folding in the ER. However, this compensation is insufficient, resulting in client misfolding and aggregation. (2) Degradation pathways are upregulated to deal with accumulating misfolded proteins but are heavily taxed, leading to the build-up of ubiquitinated proteins and induction of small heat shock proteins to sequester aggregates. (3) In keeping with SIL1's role in protein folding, disruption of ER homeostasis adversely affects maturation of secretory pathway clients in the ER. (4) Consequentially, this results in a decrease in the amount of some clients, such as IR-β and IGF1R-β, which play critical roles in maintaining skeletal muscle protein and glucose homeostasis. Disruption of normal signaling via these axes, in combination with other factors, such as an increase in GADD45A levels, eventually shifts the balance between anabolic and catabolic cellular mechanisms towards catabolic, atrophy-causing pathway(s) that lead to cyto-architecture disruption as well as decreased muscle mass and strength in the Sil1Gt MSS mouse model.

Candidate Homo sapiens genes, from OCR of the figure and alias matching: IGF1R, MTOR, GADD45A, SIL1
